# Heterotrimeric G protein complex (GNAS-L, GNB5, GNG4)

Organism: Homo sapiens
Source: CORUM
Cell line: Sf9 cells
Purification: coimmunoprecipitation
Reference: PMID 25733868

GNAS is alternatively spliced, the variant in this complex is GNAS-L.

Subunits (3):
- GNAS (GNAS complex locus): Guanine nucleotide-binding protein G(s) subunit alpha isoforms short
- GNB5 (G protein subunit beta 5): Guanine nucleotide-binding protein subunit beta-5
- GNG4 (G protein subunit gamma 4): Guanine nucleotide-binding protein G(I)/G(S)/G(O) subunit gamma-4

Synonyms: GNAS-L-GNB5-GNG4 complex; G protein alpha-beta-gamma trimer; G-protein alpha(s)-L-beta5-gamma4 complex
Functions: heterotrimeric G-protein complex; signal transduction; regulation of G protein-coupled receptor signaling pathway
